A biochemical reaction

Equation
GTP + Dephospho-CoA <=> GDP + CoA

Compounds
CoA (C00010, C21H36N7O16P3S)
GDP (C00035, C10H15N5O11P2)
GTP (C00044, C10H16N5O14P3)
Dephospho-CoA (C00882, C21H35N7O13P2S)

Substrate-product pairs
GDP / GTP (RC00002)
CoA / Dephospho-CoA (RC00078)

Pathways
Pantothenate and CoA biosynthesis (map00770)
Metabolic pathways (map01100)

Modules
Coenzyme A biosynthesis, archaea, 2-oxoisovalerate => 4-phosphopantoate => CoA (M00914)

The reaction described above: GTP:3'-dephospho-CoA 3'-phosphotransferase
KEGG reaction R12608

Enzymes
GTP-dependent dephospho-CoA kinase (EC 2.7.1.237)
(EC 2.7.1.-)

Orthologs
GTP-dependent dephospho-CoA kinase (dpck, K09735)

Cross-references
RHEA: 61159
